Regulated entity: HLA-DRB3
Type: protein
Organism: Homo sapiens
Identifier: P79483
Protein name: HLA class II histocompatibility antigen, DR beta 3 chain

Curated causal relations that act on it:
- CIITA (MHC class II transactivator) increases the expression of HLA-DRB3 by transcriptional regulation (indirect).
  Evidence (PMID 10886240; Homo sapiens): These results indicate that impaired up-regulation of HLA-DR in response to IFN-gamma results from insufficient induction of CIITA, but not from the signal from IFN-gamma receptor to the nucleus. The abnormal regulation of HLA-DR expression caused by impaired induction of CIITA may affect CD4+ T cell development in thymoma.
- RFX complex (complex: RFXAP, RFXANK, RFX5) increases the expression of HLA-DRB3 by transcriptional regulation (indirect).
  Evidence (PMID 11258423; in vitro): The RFX complex is comprised of three proteins – RFX5, RFXB, and RFXAP – all of which are required for expression of MHCII genes In our current studies, we have utilized electrophoretic mobility shift assays to characterize the DNA binding of the RFX5(1–330)2•RFXAP•RFXB complex to the proximal regulatory region from the HLA-DRα gene to gain insight into the DNA binding properties of the RFX complex
- MARCHF1 (E3 ubiquitin-protein ligase MARCHF1) destabilizes HLA-DRB3 by polyubiquitination at Lys254 (FIYFRNQkGHSGLQP).
  Evidence (PMID 19117940; Homo sapiens): Two E3 ligases, MARCH I and MARCH VIII, have been shown to polyubiquitinate lysine residue 225 in the cytoplasmic tail of I-Abeta and HLA-DRbeta. We show that lysine residue 219 in the cytoplasmic tail of DRalpha is also subject to polyubiquitination.
- MARCHF8 (E3 ubiquitin-protein ligase MARCHF8) destabilizes HLA-DRB3 by polyubiquitination at Lys254 (FIYFRNQkGHSGLQP).
  Evidence (PMID 19117940; Homo sapiens): Two E3 ligases, MARCH I and MARCH VIII, have been shown to polyubiquitinate lysine residue 225 in the cytoplasmic tail of I-Abeta and HLA-DRbeta. We show that lysine residue 219 in the cytoplasmic tail of DRalpha is also subject to polyubiquitination.